T-box(Phe) regulon
Streptococcus uberis 0140J, RegPrecise 3

Biological process: Amino acid metabolism
Effector: Phe-tRNA
Regulator family: RF00230
Regulog: T-box(Phe) - Streptococcaceae
Regulator type: RNA regulatory element
Size: 3 genes in 1 operons
Method: comparative genomics reconstruction; positions are relative to the first gene's start codon

Regulated operons:
- pheS-paiA-pheT. Element: AGTCAGCAAGACTAG... at -220 (score 53.4). Genes: pheS (SUB0678): Phenylalanyl-tRNA synthetase alpha chain (EC 6.1.1.20); paiA (SUB0679): acetyltransferase, GNAT family; pheT (SUB0680): Phenylalanyl-tRNA synthetase beta chain (EC 6.1.1.20).
